MNXR207075: reaction in the MetaNetX namespace

Reaction: Valyl-Phenylalanyl-Arginine + 2 H2O = L-valine + L-arginine + L-phenylalanine
Mass and charge balanced.

The same reaction in each source database:
- VMH VALPHEARGr: 2 Water + Valyl-Phenylalanyl-Arginine => L-arginine + L-phenylalanine + L-valine
